A KEGG ortholog group

Reactions catalysed:
- Naringenin 7-O-beta-D-glucoside + UDP-L-rhamnose <=> Naringin + UDP (R06820)
- Apigenin 7-O-beta-D-glucoside + UDP-L-rhamnose <=> Apigenin 7-O-neohesperidoside + UDP (R06826)
- Luteolin 7-O-beta-D-glucoside + UDP-L-rhamnose <=> Scolymoside + UDP (R06829)
- Hesperetin 7-O-glucoside + UDP-L-rhamnose <=> Neohesperidin + UDP (R08022)

Pathways:
- Flavonoid biosynthesis (map00941)
- Flavone and flavonol biosynthesis (map00944)
- Metabolic pathways (map01100)

Functional classification:
- Enzymes > 2. Transferases > 2.4  Glycosyltransferases > 2.4.1  Hexosyltransferases > 2.4.1.236  this ortholog
- Glycosyltransferase reactions [br08203.html] > Other reactions

Name of this ortholog: flavanone 7-O-glucoside 2''-O-beta-L-rhamnosyltransferase
KEGG ortholog K13080
Symbol: C12RT1
EC: 2.4.1.236

Cross-references:
- GO: 0033835
- CAZy: GT1

References:
- Bar-Peled M et al. UDP-rhamnose:flavanone-7-O-glucoside-2''-O-rhamnosyltransferase. Purification and characterization of an enzyme catalyzing the production of bitter compounds in citrus. J Biol Chem 266:20953-9 (1991) PMID:1939145
